LTB4R2: pathway-derived functional interactions
Reactome functional interaction network. Organism: Homo sapiens.

LTB4R2 is acted on by [catalysis, shared input] CYSLTR1, CYSLTR2.
LTB4R2 is acted on by [expression control] STAT3.
LTB4R2 is functionally linked, without direction, to [same complex, shared input] GNA11, GNA14, GNA15, GNAQ, GNB1, GNG2.